Reaction: NAD+ + Androstan-3alpha,17beta-diol <-> NADH + H+ + 5alpha-Androstane-17beta-ol-3-one (SABIO-RK)